SFR1 (MEI5 meiotic recombination protein homolog (S. cerevisiae))
Signalling relations curated in SPIKE. Organism: Homo sapiens.

Interacts with: DTNBP1 (Y2H) [PMID 17043677, 17145710]